NAT10 (Homo sapiens): relations recorded in Comparative Toxicogenomics Database
This database curates links between chemicals and genes. Its gene-to-gene pairs are inferred by rule, often only because both genes are linked to the same chemical, so the cited papers may not show a direct effect.

NAT10 controls expression of AAGAB [PMID 35877022]; AARS1 [PMID 35877022]; ACTN1 [PMID 35877022]; AGRN [PMID 35877022]; AHCY [PMID 35877022]; AHNAK [PMID 35877022]; AIMP2 [PMID 35877022]; AKAP12 [PMID 35877022]; ALDH3A1 [PMID 35877022]; ALYREF [PMID 35877022]; ANP32B [PMID 35877022]; AP3S1 [PMID 35877022]; APP [PMID 35877022]; ARL4C [PMID 35877022]; ATF4 [PMID 35877022]; ATN1 [PMID 35877022]; ATP5PD [PMID 35877022]; AURKA [PMID 35877022]; AXL [PMID 35877022]; BANF1 [PMID 35877022]; BIRC3 [PMID 35877022]; BSG [PMID 35877022]; CA12 [PMID 35877022]; CALR [PMID 35877022]; CAV1 [PMID 35877022].
NAT10 controls expression of CAVIN1 [PMID 35877022]; CBX1 [PMID 35877022]; CBX4 [PMID 35877022]; CCN1 [PMID 35877022]; CCN2 [PMID 35877022]; CCNB1 [PMID 35877022]; CCT8 [PMID 35877022]; CD24 [PMID 35877022]; CD83 [PMID 35877022]; CDKN1A [PMID 35877022]; CEACAM6 [PMID 35877022]; CENPA [PMID 35877022]; CEP55 [PMID 35877022]; CFL1 [PMID 35877022]; CITED4 [PMID 35877022]; CKB [PMID 35877022]; CKS1B [PMID 35877022]; CKS2 [PMID 35877022]; CLDN1 [PMID 35877022]; CLDN2 [PMID 35877022]; CLUH [PMID 35877022]; CNN3 [PMID 35877022]; COX6A1 [PMID 35877022]; COX6C [PMID 35877022]; CPLX2 [PMID 35877022].
NAT10 controls expression of CSNK1G2 [PMID 35877022]; CST1 [PMID 35877022]; CTNNA1 [PMID 35877022]; CTXN1 [PMID 35877022]; CXCL1 [PMID 35877022]; CXCL3 [PMID 35877022]; CXCL5 [PMID 35877022]; CXCL8 [PMID 35877022]; CYP24A1 [PMID 35877022]; CYSTM1 [PMID 35877022]; DAZAP2 [PMID 35877022]; DCBLD2 [PMID 35877022]; DDIT4 [PMID 35877022]; DKK1 [PMID 35877022]; DNAJA1 [PMID 35877022]; DNAJB1 [PMID 35877022]; DNM1 [PMID 35877022]; DUSP3 [PMID 35877022]; DYNC1H1 [PMID 35877022]; EEF1A1P5 [PMID 35877022]; EEF1B2P6 [PMID 35877022]; EHD1 [PMID 35877022]; EHD2 [PMID 35877022]; EIF1AXP1 [PMID 35877022]; EIF3I [PMID 35877022].
NAT10 controls expression of EIF3J [PMID 35877022]; EIF4A1P10 [PMID 35877022]; EIF4A2 [PMID 35877022]; EIF4BP7 [PMID 35877022]; EIF4EP2 [PMID 35877022]; EIF4G1 [PMID 35877022]; EIF4HP1 [PMID 35877022]; EIF5AP4 [PMID 35877022]; EPHA2 [PMID 35877022]; ERH [PMID 35877022]; ETS2 [PMID 35877022]; FABP5P7 [PMID 35877022]; FADD [PMID 35877022]; FASN [PMID 35877022]; FGB [PMID 35877022]; FH [PMID 35877022]; FLNA [PMID 35877022]; FLNC [PMID 35877022]; FOSL1 [PMID 35877022]; FSCN1 [PMID 35877022]; FTL [PMID 35877022]; FUBP1 [PMID 35877022]; GADD45A [PMID 35877022]; GADD45GIP1 [PMID 35877022]; GAGE12J [PMID 35877022].
NAT10 controls expression of GAPDH [PMID 35877022]; GAS5 [PMID 35877022]; GDF15 [PMID 35877022]; GLO1 [PMID 35877022]; GNAS [PMID 35877022]; H1-10 [PMID 35877022]; H4C9 [PMID 35877022]; HAS3 [PMID 35877022]; HDGF [PMID 35877022]; HDGFL2 [PMID 35877022]; HDLBP [PMID 35877022]; HIF1A [PMID 32638257]; HMGA1 [PMID 35877022]; HMGA1P3 [PMID 35877022]; HMGB1P5 [PMID 35877022]; HMGB2 [PMID 35877022]; HMGCR [PMID 35877022]; HMGCS1 [PMID 35877022]; HMGN2 [PMID 35877022]; HMGN2P3 [PMID 35877022]; HNRNPA1 [PMID 35877022]; HNRNPA2B1 [PMID 35877022]; HNRNPAB [PMID 35877022]; HNRNPK [PMID 35877022]; HOXB4 [PMID 35877022].
NAT10 controls expression of HOXC8 [PMID 35877022]; HSP90AB1 [PMID 35877022]; HSPA2 [PMID 35877022]; HSPA5 [PMID 35877022]; HSPA8 [PMID 35877022]; HSPD1 [PMID 35877022]; HUWE1 [PMID 35877022]; IDI1 [PMID 35877022]; IGFBP3 [PMID 35877022]; IGFBP4 [PMID 35877022]; INSIG1 [PMID 35877022]; INSL4 [PMID 35877022]; INTS1 [PMID 35877022]; ITGA3 [PMID 35877022]; ITGB4 [PMID 35877022]; ITGB5 [PMID 35877022]; JKAMP [PMID 35877022]; JUNB [PMID 35877022]; JUP [PMID 35877022]; KHSRP [PMID 35877022]; KLHL17 [PMID 35877022]; KPNA2 [PMID 35877022]; LASP1 [PMID 35877022]; LBH [PMID 35877022]; LDLR [PMID 35877022].
NAT10 controls expression of LINC02575 [PMID 35877022]; LINC02585 [PMID 35877022]; M6PR [PMID 35877022]; MAGEA4 [PMID 35877022]; MAP2K3 [PMID 35877022]; MAP3K14 [PMID 35877022]; MAPRE1 [PMID 35877022]; MARCKS [PMID 35877022]; MAT2A [PMID 35877022]; MCM3 [PMID 35877022]; MDH2 [PMID 35877022]; MIR3176 [PMID 35877022]; MIR3685 [PMID 35877022]; MIR4442 [PMID 35877022]; MIR5581 [PMID 35877022]; MIR6505 [PMID 35877022]; MIR6753 [PMID 35877022]; MRFAP1L1 [PMID 35877022]; MT-RNR1 [PMID 35877022]; MT-RNR2 [PMID 35877022]; MT2A [PMID 35877022]; MTCH1 [PMID 35877022]; MTND2P28 [PMID 35877022]; MYADM [PMID 35877022]; MYC [PMID 35877022].
NAT10 controls expression of MYEOV [PMID 35877022]; MYH9 [PMID 35877022]; MZT2B [PMID 35877022]; NCAPD2 [PMID 35877022]; NCL [PMID 35877022]; NDRG1 [PMID 35877022]; NDUFB3 [PMID 35877022]; NFKBIA [PMID 35877022]; NOL7 [PMID 35877022]; NONO [PMID 35877022]; NOTCH3 [PMID 35877022]; NPM1 [PMID 35877022]; NUCKS1 [PMID 35877022]; NUDT21 [PMID 35877022]; ODC1 [PMID 35877022]; OGDH [PMID 35877022]; OPTN [PMID 35877022]; PCNA [PMID 35877022]; PDIA4 [PMID 35877022]; PDK4 [PMID 35877022]; PEG10 [PMID 35877022]; PFKP [PMID 35877022]; PGAM1 [PMID 35877022]; PGAM5 [PMID 35877022]; PICALM [PMID 35877022].
NAT10 controls expression of PIEZO1 [PMID 35877022]; PLAU [PMID 35877022]; PLD3 [PMID 35877022]; PLEC [PMID 35877022]; PLK2 [PMID 35877022]; PNN [PMID 35877022]; POLR2I [PMID 35877022]; PPIA [PMID 35877022]; PPIB [PMID 35877022]; PPP1R14B [PMID 35877022]; PRDX6 [PMID 35877022]; PRKDC [PMID 35877022]; PRR13 [PMID 35877022]; PSAP [PMID 35877022]; PSAT1 [PMID 35877022]; PTBP1 [PMID 35877022]; PTGES3 [PMID 35877022]; PTMA [PMID 35877022]; PTPRF [PMID 35877022]; PTTG1IP [PMID 35877022]; PVR [PMID 35877022]; RAB1A [PMID 35877022]; RALA [PMID 35877022]; RELB [PMID 35877022]; RHOA [PMID 35877022].
NAT10 controls expression of RHOB [PMID 35877022]; RHOT1P1 [PMID 35877022]; RHPN1 [PMID 35877022]; RN7SL1 [PMID 35877022]; RNA5SP82 [PMID 35877022]; RNF145 [PMID 35877022]; RPL10A [PMID 35877022]; RPL10P16 [PMID 35877022]; RPL13AP5 [PMID 35877022]; RPL21 [PMID 35877022]; RPL23A [PMID 35877022]; RPL23AP42 [PMID 35877022]; RPL24 [PMID 35877022]; RPL30 [PMID 35877022]; RPL35P5 [PMID 35877022]; RPL36AL [PMID 35877022]; RPL37 [PMID 35877022]; RPL3P4 [PMID 35877022]; RPL41P5 [PMID 35877022]; RPL6 [PMID 35877022]; RPL6P27 [PMID 35877022]; RPL7 [PMID 35877022]; RPL7AP6 [PMID 35877022]; RPL7P1 [PMID 35877022]; RPL7P9 [PMID 35877022].
NAT10 controls expression of RPS13 [PMID 35877022]; RPS13P2 [PMID 35877022]; RPS20P14 [PMID 35877022]; RPS21 [PMID 35877022]; RPS23 [PMID 35877022]; RPS26 [PMID 35877022]; RPS28 [PMID 35877022]; RPS28P7 [PMID 35877022]; RPS3A [PMID 35877022]; RPS6 [PMID 35877022]; RRAD [PMID 35877022]; RRAS [PMID 35877022]; RRAS2 [PMID 35877022]; RRS1 [PMID 35877022]; RTN4 [PMID 35877022]; SAT1 [PMID 35877022]; SCD [PMID 35877022]; SCRIB [PMID 35877022]; SDC4 [PMID 35877022]; SEPTIN9 [PMID 35877022]; SERBP1 [PMID 35877022]; SERPINE1 [PMID 35877022]; SET [PMID 35877022]; SF3B6 [PMID 35877022]; SFPQ [PMID 35877022].
NAT10 controls expression of SLC1A5 [PMID 35877022]; SLC3A2 [PMID 35877022]; SLC4A2 [PMID 35877022]; SLC7A5 [PMID 35877022]; SLIRP [PMID 35877022]; SNAPIN [PMID 35877022]; SND1 [PMID 35877022]; SNHG6 [PMID 35877022]; SNORD17 [PMID 35877022]; SNORD19C [PMID 35877022]; SNORD62B [PMID 35877022]; SNORD94 [PMID 35877022]; SNRPF [PMID 35877022]; SNRPGP2 [PMID 35877022]; SNX4 [PMID 35877022]; SPINT2 [PMID 35877022]; SPP1 [PMID 35877022]; SQLE [PMID 35877022]; SQSTM1 [PMID 35877022]; SREBF1 [PMID 35877022]; SRGN [PMID 35877022]; SRRM2 [PMID 35877022]; SRSF5 [PMID 35877022]; SSRP1 [PMID 35877022]; STC1 [PMID 35877022].
NAT10 controls expression of STMN1 [PMID 35877022]; STOML2 [PMID 35877022]; SUSD2 [PMID 35877022]; TALDO1 [PMID 35877022]; TCIM [PMID 35877022]; TFPI2 [PMID 35877022]; TM4SF1 [PMID 35877022]; TMSB4X [PMID 35877022]; TMSB4XP8 [PMID 35877022]; TNFAIP2 [PMID 35877022]; TNFRSF10B [PMID 35877022]; TNS4 [PMID 35877022]; TPX2 [PMID 35877022]; TRAF1 [PMID 35877022]; TRAPPC1 [PMID 35877022]; TRNP1 [PMID 35877022]; TUBA1B [PMID 35877022]; TXNL4A [PMID 35877022]; UBC [PMID 35877022]; UBE2C [PMID 35877022]; UBE2SP1 [PMID 35877022]; UBE2V1P2 [PMID 35877022]; UQCRH [PMID 35877022]; UQCRQ [PMID 35877022]; UTP3 [PMID 35877022].
NAT10 controls expression of VAT1 [PMID 35877022]; VAV2 [PMID 35877022]; VCP [PMID 35877022]; VGF [PMID 35877022]; WNT7B [PMID 35877022]; XRCC5 [PMID 35877022]; YBX1 [PMID 35877022]; YBX1P10 [PMID 35877022]; YWHAG [PMID 35877022]; ZFP36L1 [PMID 35877022].
NAT10 has its expression controlled by FGF2 [PMID 37664457].
NAT10 is affected by (-)-epigallocatechin 3-gallate [PMID 22079256]; 17beta-estradiol [PMID 31614463]; 2,2',4,4'-Tetrabromodiphenyl ether [PMID 31675489]; 2,3,7,8-tetrachlorodibenzodioxine [PMID 22903824]; 2,4,6-tribromophenol [PMID 31675489]; 3,3',5,5'-tetrabromobisphenol A [PMID 31675489]; Arsenic [PMID 25304211]; Copper [PMID 20971185]; Salinomycin [PMID 19682730]; all-trans-retinoic acid [PMID 33167477]; alpha phellandrene [PMID 25075043]; aristolochic acid A [PMID 33212167]; benzatropine [PMID 34122009]; benzo[a]pyrene [PMID 27901495]; benzo[a]pyrene diol epoxide I [PMID 19150397, 20382639]; bisphenol A [PMID 31675489, 37567409]; chromium(6+) [PMID 28472532, 30690063]; cisplatin [PMID 35877022]; clozapine [PMID 34122009]; cobalt dichloride [PMID 32638257]; diazinon [PMID 22964155]; dicrotophos [PMID 28302478]; ethyl methanesulfonate [PMID 23649840]; formaldehyde [PMID 23649840]; hydrogen peroxide [PMID 20044591].
NAT10 is affected by idelalisib [PMID 35877022]; ivermectin [PMID 32959892]; lead(0) [PMID 19921347]; methyl methanesulfonate [PMID 23649840]; ozone [PMID 35430440]; potassium chromate [PMID 22079256, 22714537]; ribonucleotide; sunitinib [PMID 31533062]; temozolomide [PMID 31758290]; valproic acid [PMID 25979313].